Organism: Homo sapiens

Regulation collected from pathway and interaction resources:
- FOXP3 (Forkhead box protein P3) regulates transcription of [this gene product] [HTRIdb; PMID 20554955]
- Binding partners, no direction known: CCDC22 [HINT, IntAct; PMID 23563313, 26496610, 30833792, 33961781, 37172566, 38459129]; CCDC93 [HINT, IntAct; PMID 25355947, 26496610, 30833792, 33961781, 37172566, 38459129]; COMMD1 [HINT, HPRD, IntAct, SPIKE; PMID 15799966, 30833792, 33961781, 37172566]; COMMD2 [HINT, HuRI, IntAct; PMID 30833792, 33961781, 37172566, 38459129, 32296183]; COMMD8 [HINT, IntAct, Lit-BM-17; PMID 30833792, 33961781, 37172566, 38459129, 21900206, 26186194]; ZNF337 [HPRD, SPIKE; PMID 16169070]

Intercellular roles and location: ecm, intracellular

Target: COMMD3
Identifier: Q9UBI1
Protein name: COMM domain-containing protein 3